MNXR167651: reaction in the MetaNetX namespace

Reaction: (3R)-hydroxy-(23Z,26Z,29Z,32Z,35Z)-octatriacontapentaenoyl-CoA + NADP(+) = 3-oxo-(23Z,26Z,29Z,32Z,35Z)-octatriacontapentaenoyl-CoA + H(+) + NADPH
Mass and charge balanced.
Compounds:
- (3R)-hydroxy-(23Z,26Z,29Z,32Z,35Z)-octatriacontapentaenoyl-CoA (MNXM146009; chebi:76481), C59H96N7O18P3S, charge -4, SMILES CC/C=C\C/C=C\C/C=C\C/C=C\C/C=C\CCCCCCCCCCCCCCCCCCC[C@@H](O)CC(=O)SCCNC(=O)CCNC(=O)[C@H](O)C(C)(C)COP(=O)([O-])OP(=O)([O-])OC[C@H]1O[C@@H](N2C=NC3=C2N=CN=C3N)[C@H](O)[C@@H]1OP(=O)([O-])[O-]
- NADP(+) (MNXM5; chebi:58349), C21H25N7O17P3, charge -3, SMILES NC(=O)C1=CC=C[N+]([C@@H]2O[C@H](COP(=O)([O-])OP(=O)([O-])OC[C@H]3O[C@@H](N4C=NC5=C4N=CN=C5N)[C@H](OP(=O)([O-])[O-])[C@@H]3O)[C@@H](O)[C@H]2O)=C1
- 3-oxo-(23Z,26Z,29Z,32Z,35Z)-octatriacontapentaenoyl-CoA (MNXM146102; chebi:74263), C59H94N7O18P3S, charge -4, SMILES CC/C=C\C/C=C\C/C=C\C/C=C\C/C=C\CCCCCCCCCCCCCCCCCCCC(=O)CC(=O)SCCNC(=O)CCNC(=O)[C@H](O)C(C)(C)COP(=O)([O-])OP(=O)([O-])OC[C@H]1O[C@@H](N2C=NC3=C2N=CN=C3N)[C@H](O)[C@@H]1OP(=O)([O-])[O-]
- H(+) (MNXM1; mnx:PROTON), H, charge 1, SMILES [H+]
- NADPH (MNXM738702; chebi:57783), C21H26N7O17P3, charge -4, SMILES NC(=O)C1=CN([C@@H]2O[C@H](COP(=O)([O-])OP(=O)([O-])OC[C@H]3O[C@@H](N4C=NC5=C4N=CN=C5N)[C@H](OP(=O)([O-])[O-])[C@@H]3O)[C@@H](O)[C@H]2O)C=CC1

The same reaction in each source database:
- Rhea 39555: 3-oxo-(23Z,26Z,29Z,32Z,35Z)-octatriacontapentaenoyl-CoA + NADPH + H(+) = (3R)-hydroxy-(23Z,26Z,29Z,32Z,35Z)-octatriacontapentaenoyl-CoA + NADP(+)
